Organism: Homo sapiens
Type: enzyme
EC: 6.1.1.22
Location: Cytoplasm
General function: Involved in nucleotide binding
Domains: tRNA-synt_2 (PF00152), tRNA_anti (PF01336)

## Reactions
Adenosine triphosphate + L-Asparagine + tRNA(Asn) = Adenosine monophosphate + Pyrophosphate + L-Asparaginyl-tRNA(Asn) (experimental data; R03648)

## Pathways
Aminoacyl-tRNA biosynthesis (map00970); Aspartate Metabolism (SMP00067); Canavan Disease (SMP00175); Hypoacetylaspartia (SMP00192)

## Associated metabolites
L-Asparagine; Adenosine monophosphate; Pyrophosphate; Adenosine triphosphate; Phosphate

## Gene Ontology
Biological process: tRNA aminoacylation for protein translation; asparaginyl-tRNA aminoacylation
Cellular component: mitochondrion; cytosol
Component: cytoplasm; cell part; intracellular part
Function: aspartate-trna ligase activity; asparagine-trna ligase activity; binding; ligase activity; nucleic acid binding; atp binding; ligase activity, forming carbon-oxygen bonds; ligase activity, forming aminoacyl-trna and related compounds; aminoacyl-trna ligase activity; adenyl ribonucleotide binding; adenyl nucleotide binding; purine nucleoside binding; nucleoside binding; nucleotide binding; catalytic activity
Molecular function: nucleic acid binding; asparagine-tRNA ligase activity; ATP binding
Process: metabolic process; trna metabolic process; translation; cellular macromolecule biosynthetic process; macromolecule biosynthetic process; aspartyl-trna aminoacylation; trna aminoacylation for protein translation; asparaginyl-trna aminoacylation; trna aminoacylation; ncrna metabolic process; rna metabolic process; cellular macromolecule metabolic process; macromolecule metabolic process; biosynthetic process

## References
PMID 15489334, PMID 19608861, PMID 17924679, PMID 19892738, PMID 9421509, PMID 9801298

Protein: Asparagine--tRNA ligase, cytoplasmic (gene NARS, UniProt O43776, HMDBP00611, locus 18q21.31); also called AsnRS, Asparagine--tRNA ligase, Asparaginyl-tRNA synthetase